Organism: Yersinia pseudotuberculosis serotype O:3 (strain YPIII)

Sub-pathway: protein N(6)-(lipoyl)lysine from octanoyl-[acyl-carrier-protein]
Step 1 of 2: Octanoyltransferase, gene lipB (YPK_3026), UniProt B1JGB6, EC 2.3.1.181
  octanoyl-[ACP] + L-lysyl-[protein] = N(6)-octanoyl-L-lysyl-[protein] + holo-[ACP] + H(+) [RHEA:17665]
  Location: Cytoplasm
  Evidence for the pathway: by sequence model
Step 2 of 2: Lipoyl synthase, gene lipA (YPK_3027), UniProt B1JGB7, EC 2.8.1.8
  [[Fe-S] cluster scaffold protein carrying a second [4Fe-4S](2+) cluster] + N(6)-octanoyl-L-lysyl-[protein] + 2 oxidized [2Fe-2S]-[ferredoxin] + 2 S-adenosyl-L-methionine + 4 H(+) = [[Fe-S] cluster scaffold protein] + N(6)-[(R)-dihydrolipoyl]-L-lysyl-[protein] + 4 Fe(3+) + 2 hydrogen sulfide + 2 5'-deoxyadenosine + 2 L-methionine + 2 reduced [2Fe-2S]-[ferredoxin] [RHEA:16585]
  Cofactors: [4Fe-4S] cluster
  Location: Cytoplasm
  Function: Catalyzes the radical-mediated insertion of two sulfur atoms into the C-6 and C-8 positions of the octanoyl moiety bound to the lipoyl domains of lipoate-dependent enzymes, thereby converting the octanoylated domains into lipoylated derivatives.
  Evidence for the pathway: by sequence model

Pathway: protein lipoylation via endogenous pathway (protein modification) in Yersinia pseudotuberculosis serotype O:3 (strain YPIII).
